Type: protein
Organism: Homo sapiens

Curated causal relations that act on it:
BMP2 (Bone morphogenetic protein 2) up-regulates [this protein] (indirect).
  Evidence (PMID 22298955; Homo sapiens): FGF-2 null mice have impaired nuclear accumulation of Runx2 and hindered BMP-2 induced bone formation and ALP activity

GDF2 (Growth/differentiation factor 2) up-regulates [this protein] (indirect).
  Evidence (PMID 19175684; Homo sapiens): Wnt3a and bmp-9 enhanced each other's ability to induce alp in mscs

WNT3A (Protein Wnt-3a) up-regulates [this protein] (indirect).
  Evidence (PMID 19175684; Homo sapiens): Wnt3a and bmp-9 enhanced each other's ability to induce alp in mscs.

RUNX2 (Runt-related transcription factor 2) increases the expression of [this protein] by transcriptional regulation (indirect).
  Evidence (PMID 11331591; Homo sapiens): In addition to osteocalcin, cbfa1 regulates expression of several other genes that are activated during osteoblast

FGF2 (Fibroblast growth factor 2) represses the expression of [this protein] by transcriptional regulation (indirect).
  Evidence (PMID 19049325; Homo sapiens, MC3T3-E1(C4) cell): FGF2 increases PC-1 and Ank expression while inhibiting Tnap expression in primary pre-osteoblast cells. Additionally, we show that the induction of PC-1 by FGF2 is cell type specific and mediated by the transcription factor, Runx2.

Regulated entity: ALPL
Identifier: P05186
Protein name: Alkaline phosphatase, tissue-nonspecific isozyme